2-methylcitrate dehydratase (prpD, b0334, UniProt P77243)

Organism: Escherichia coli K-12 MG1655
EC: 4.2.1.79, 4.2.1.3
General function: Involved in 2-methylcitrate dehydratase activity
Specific function: Catalyzes the dehydration of 2-methylcitrate to 2- methyl-cis-aconitate. Also seems to be responsible for the residual aconitase activity of the acnAB-null strain

Reactions
2-Methylcitric acid + Methylcitric acid => Water + Cis-2-Methylaconitate

Metabolites
(2S,3S)-2-hydroxybutane-1,2,3-tricarboxylate; Cis-2-Methylaconitate; Methylcitric acid; Water

Gene Ontology
Function: 2 iron, 2 sulfur cluster binding; 2-methylcitrate dehydratase activity; binding; carbon-oxygen lyase activity; catalytic activity; hydro-lyase activity; iron-sulfur cluster binding; lyase activity; metal cluster binding
Process: carboxylic acid metabolic process; cellular metabolic process; metabolic process; monocarboxylic acid metabolic process; organic acid metabolic process; oxoacid metabolic process; propionate catabolic process; propionate catabolic process, 2-methylcitrate cycle; propionate metabolic process

References
PMID 11782506, PMID 9278503, PMID 16738553